# flavine halogenase
KEGG ortholog K23319
Symbol: ACLH
EC: 1.14.14.-

Functional classification
  KEGG Orthology (KO) > Not Included in Pathway or Brite > Unclassified: metabolism > Enzymes with EC numbers

Cross-references
  COG: COG0644

References
  Chankhamjon P et al. Biosynthesis of the halogenated mycotoxin aspirochlorine in koji mold involves a cryptic amino acid conversion. Angew Chem Int Ed Engl 53:13409-13 (2014) PMID:25302411
